A KEGG ortholog group

Reactions catalysed
(-)-trans-Isopiperitenol + NAD+ <=> (-)-Isopiperitenone + NADH + H+ (R03261)

Pathways
Monoterpenoid biosynthesis (map00902)
Biosynthesis of secondary metabolites (map01110)

Functional classification
Enzymes > 1. Oxidoreductases > 1.1  Acting on the CH-OH group of donors > 1.1.1  With NAD+ or NADP+ as acceptor > 1.1.1.223  this ortholog

This ortholog is isopiperitenol dehydrogenase.
KEGG ortholog K15090
EC: 1.1.1.223

Cross-references
GO: 0018458

References
Ringer KL et al. Monoterpene metabolism. Cloning, expression, and characterization of (-)-isopiperitenol/(-)-carveol dehydrogenase of peppermint and spearmint. Plant Physiol 137:863-72 (2005) doi:10.1104/pp.104.053298
